Organism: Geobacillus kaustophilus (strain HTA426)

Sub-pathway: deamido-NAD(+) from nicotinate D-ribonucleotide
Step 1 of 1: Probable nicotinate-nucleotide adenylyltransferase, gene nadD (GK2522), UniProt Q5KWX9, EC 2.7.7.18
  nicotinate beta-D-ribonucleotide + ATP + H(+) = deamido-NAD(+) + diphosphate [RHEA:22860]
  Function: Catalyzes the reversible adenylation of nicotinate mononucleotide (NaMN) to nicotinic acid adenine dinucleotide (NaAD).
  Evidence for the pathway: by sequence model

Sub-pathway: quinolinate from iminoaspartate
Step 1 of 1: Quinolinate synthase, gene nadA (GK2599), UniProt Q5KWQ2, EC 2.5.1.72
  iminosuccinate + dihydroxyacetone phosphate => quinolinate + phosphate + 2 H2O + H(+) [RHEA:25888]
  Cofactors: [4Fe-4S] cluster
  Location: Cytoplasm
  Function: Catalyzes the condensation of iminoaspartate with dihydroxyacetone phosphate to form quinolinate.
  Evidence for the pathway: by sequence model

Pathway: NAD(+) biosynthesis (cofactor biosynthesis) in Geobacillus kaustophilus (strain HTA426).
